LMTK3 (lemur tyrosine kinase 3)
Signalling relations curated in SPIKE. Organism: Homo sapiens.

- Interacts with: ZBTB16 (Y2H) [PMID 16169070]